SynGO synapse annotation of Pldn
Organism: Drosophila melanogaster
Type: Gene Ontology causal activity model
Rationale: Fig 6A: Under conditions of high extracellular calcium, NMJs were stimulated at 10 Hz for 10 min to deplete the synaptic vesicle pool, then recovery of the pool was measured for an additional 10 min, taking a test pulse every 5 s. Following an initial rapid depletion typically observed in the initial seconds of stimulation, wild-type synapses largely maintained synaptic vesicle release for the duration of the stimulus, ending at ~80% of the starting EPSP amplitude and rapidly recovering to above 90% of prestimulus amplitudes. In contrast, the stimulation protocol revealed a more rapid rundown of the synaptic vesicle pool in pldn mutants, ending at ~45% of the starting EPSP amplitude. pldn mutants failed to fully replenish the depleted synaptic vesicle pool over the course of the next 10 min of recovery following high-frequency stimulation, only recovering to ~60% of prestimulus amplitudes. This level of depletion was significantly reduced when a pldn transgene was expressed in motorneurons in a pldn mutant background. This indicated that pallidin is required presynaptically to maintain the rapidly recycling synaptic vesicle pool. Given the role of Pallidin in vesicle biogenesis ((Di Pietro et al., 2006; Delevoye et al., 2016), the paper explores the possibility that Pallidin might simply be effecting the initial vesicle pool without necessitating any additional role in synaptic vesicle recycling. To test this, shi mutants that disrupt temperature-dependent SV endocytosis were used. Fig 6D: In shi mutants alone, full depletion of the entire synaptic vesicle pool was achieved after ~400 s of stimulation at 15 Hz in 2 mM extracellular calcium. Shi;pldn double mutant showed similar rates of depletion of the releasable synaptic vesicle pool. Fig 6E: Upon quantification of total quanta released in each mutant until full depletion, no significant differences between the genotypes were observed. From this, one can infer that pldn is not required for the biogenesis or establishment of a full initial synaptic vesicle pool size, but rather is necessary to rapidly replenish depleted synaptic vesicles during and following high levels of activity.. Experimental description: The precise deletion of the pallidin locus was generated using flippase (FLP) recombinase-mediated recombination between pairs of transposon-based FRT sites, as described in the DrosDel Collection (Parks et al., 2004). Specifically, two transposons flanking the pallidin locus, pBacf05716 and pBacf05753 (Thibault et al., 2004), were obtained from the Bloomington Drosophila Stock Center. Each contained flippase recombination target (FRT) sites in the correct orientation to permit a precise deletion. Following FLP-mediated recombination and excision of the remaining hybrid transposon, we confirmed the deletion by PCR using the following primers: forward primer 5'-GTCATTGGGTGCAAAGTGCTC; reverse primer 5'-CTCCCGAGCTGCATGTTGAATC. This revealed that bases 11,689,565 to 11,691,527 on chromosome 3L were deleted. We named this mutant allele pldnΔ1. The transcript of the gene located 5' to pallidin is not perturbed, while an estimated 591 bases of the 3'UTR of sugb, the gene located 3' to the pldn locus, is deleted in pldnΔ1. This region overlaps with the predicted pallidin 3'UTR, making it difficult to conclude whether the neighboring gene is impacted.
Gene products: Pldn

Annotated activities:
1. activity of Pldn [knockout, patch-clamp recording: PMID 28317021]
   part of: regulation of synaptic vesicle cycle (occurs in neuromuscular junction) [PMID 28317021]